16alpha-hydroxyprogesterone dehydratase
Rhea reaction RHEA:12584

Enzyme classification: EC 4.2.1.98, 16alpha-hydroxyprogesterone dehydratase
Equation: 16alpha-hydroxyprogesterone = 16,17-didehydroprogesterone + H2O
Left side:
- 16alpha-hydroxyprogesterone [16α-hydroxyprogesterone]: CHEBI:15826; formula C21H30O3, charge 0; SMILES CC(=O)[C@H]1[C@H](O)C[C@H]2[C@@H]3CCC4=CC(=O)CC[C@]4(C)[C@H]3CC[C@@]21C
Right side:
- 16,17-didehydroprogesterone: CHEBI:18204; formula C21H28O2, charge 0; SMILES CC(=O)C1=CC[C@H]2[C@@H]3CCC4=CC(=O)CC[C@]4(C)[C@H]3CC[C@]12C
- H2O [water]: CHEBI:15377; formula H2O, charge 0; SMILES O
Reaction SMILES (left to right): [H][C@@]12CCC3=CC(=O)CC[C@]3(C)[C@@]1([H])CC[C@]1(C)[C@@H](C(C)=O)[C@H](O)C[C@@]21[H]>>[H][C@@]12CCC3=CC(=O)CC[C@]3(C)[C@@]1([H])CC[C@]1(C)C(C(C)=O)=CC[C@@]21[H].[H]O[H]
Status: approved, chemically balanced.
Gene Ontology function: GO:0047455 16-alpha-hydroxyprogesterone dehydratase activity
Cross-references: MetaCyc 4.2.1.98-RXN; KEGG R04166

Literature: PMID:4052439
